Organism: Caulobacter vibrioides (strain NA1000 / CB15N) (Caulobacter crescentus)

Member: tRNA (guanine-N(7)-)-methyltransferase, gene trmB (CCNA_00047), UniProt B8GX04, EC 2.1.1.33
  guanosine(46) in tRNA + S-adenosyl-L-methionine = N(7)-methylguanosine(46) in tRNA + S-adenosyl-L-homocysteine [RHEA:42708]
  Function: Catalyzes the formation of N(7)-methylguanine at position 46 (m7G46) in tRNA.
  Evidence for the pathway: by sequence model

Pathway: N(7)-methylguanine-tRNA biosynthesis (trna modification) in Caulobacter vibrioides (strain NA1000 / CB15N) (Caulobacter crescentus).
